TRIM58
Organism: Homo sapiens
Identifier: Q8NG06
Protein name: E3 ubiquitin-protein ligase TRIM58

Regulation collected from pathway and interaction resources:
BIRC6+RPS27A complex activates TRIM58 [SIGNOR; PMID 34199813]
BIRC6+UBA52 complex activates TRIM58 [SIGNOR; PMID 34199813]
BIRC6+UBB complex activates TRIM58 [SIGNOR; PMID 34199813]
BIRC6+UBC complex activates TRIM58 [SIGNOR; PMID 34199813]
RPS27A+UBE2A complex activates TRIM58 [SIGNOR; PMID 34199813]
RPS27A+UBE2B complex activates TRIM58 [SIGNOR; PMID 34199813]
RPS27A+UBE2C complex activates TRIM58 [SIGNOR; PMID 34199813]
RPS27A+UBE2D1 complex activates TRIM58 [SIGNOR; PMID 34199813]
RPS27A+UBE2D2 complex activates TRIM58 [SIGNOR; PMID 34199813]
RPS27A+UBE2D3 complex activates TRIM58 [SIGNOR; PMID 34199813]
RPS27A+UBE2D4 complex activates TRIM58 [SIGNOR; PMID 34199813]
RPS27A+UBE2E1 complex activates TRIM58 [SIGNOR; PMID 34199813]
RPS27A+UBE2E2 complex activates TRIM58 [SIGNOR; PMID 34199813]
RPS27A+UBE2E3 complex activates TRIM58 [SIGNOR; PMID 34199813]
RPS27A+UBE2G1 complex activates TRIM58 [SIGNOR; PMID 34199813]
RPS27A+UBE2G2 complex activates TRIM58 [SIGNOR; PMID 34199813]
RPS27A+UBE2H complex activates TRIM58 [SIGNOR; PMID 34199813]
RPS27A+UBE2I complex activates TRIM58 [SIGNOR; PMID 34199813]
RPS27A+UBE2J1 complex activates TRIM58 [SIGNOR; PMID 34199813]
RPS27A+UBE2J2 complex activates TRIM58 [SIGNOR; PMID 34199813]
RPS27A+UBE2K complex activates TRIM58 [SIGNOR; PMID 34199813]
RPS27A+UBE2L3 complex activates TRIM58 [SIGNOR; PMID 34199813]
RPS27A+UBE2L5 complex activates TRIM58 [SIGNOR; PMID 34199813]
RPS27A+UBE2L6 complex activates TRIM58 [SIGNOR; PMID 34199813]
RPS27A+UBE2M complex activates TRIM58 [SIGNOR; PMID 34199813]
RPS27A+UBE2N complex activates TRIM58 [SIGNOR; PMID 34199813]
RPS27A+UBE2NL complex activates TRIM58 [SIGNOR; PMID 34199813]
RPS27A+UBE2Q1 complex activates TRIM58 [SIGNOR; PMID 34199813]
RPS27A+UBE2Q2 complex activates TRIM58 [SIGNOR; PMID 34199813]
RPS27A+UBE2R2 complex activates TRIM58 [SIGNOR; PMID 34199813]
RPS27A+UBE2S complex activates TRIM58 [SIGNOR; PMID 34199813]
RPS27A+UBE2T complex activates TRIM58 [SIGNOR; PMID 34199813]
RPS27A+UBE2U complex activates TRIM58 [SIGNOR; PMID 34199813]
RPS27A+UBE2V1 complex activates TRIM58 [SIGNOR; PMID 34199813]
RPS27A+UBE2V2 complex activates TRIM58 [SIGNOR; PMID 34199813]
RPS27A+UBE2W complex activates TRIM58 [SIGNOR; PMID 34199813]
RPS27A+UBE2Z complex activates TRIM58 [SIGNOR; PMID 34199813]
UBA52+UBE2A complex activates TRIM58 [SIGNOR; PMID 34199813]
UBA52+UBE2B complex activates TRIM58 [SIGNOR; PMID 34199813]
UBA52+UBE2C complex activates TRIM58 [SIGNOR; PMID 34199813]
UBA52+UBE2D1 complex activates TRIM58 [SIGNOR; PMID 34199813]
UBA52+UBE2D2 complex activates TRIM58 [SIGNOR; PMID 34199813]
UBA52+UBE2D3 complex activates TRIM58 [SIGNOR; PMID 34199813]
UBA52+UBE2D4 complex activates TRIM58 [SIGNOR; PMID 34199813]
UBA52+UBE2E1 complex activates TRIM58 [SIGNOR; PMID 34199813]
UBA52+UBE2E2 complex activates TRIM58 [SIGNOR; PMID 34199813]
UBA52+UBE2E3 complex activates TRIM58 [SIGNOR; PMID 34199813]
UBA52+UBE2G1 complex activates TRIM58 [SIGNOR; PMID 34199813]
UBA52+UBE2G2 complex activates TRIM58 [SIGNOR; PMID 34199813]
UBA52+UBE2H complex activates TRIM58 [SIGNOR; PMID 34199813]
UBA52+UBE2I complex activates TRIM58 [SIGNOR; PMID 34199813]
UBA52+UBE2J1 complex activates TRIM58 [SIGNOR; PMID 34199813]
UBA52+UBE2J2 complex activates TRIM58 [SIGNOR; PMID 34199813]
UBA52+UBE2K complex activates TRIM58 [SIGNOR; PMID 34199813]
UBA52+UBE2L3 complex activates TRIM58 [SIGNOR; PMID 34199813]
UBA52+UBE2L5 complex activates TRIM58 [SIGNOR; PMID 34199813]
UBA52+UBE2L6 complex activates TRIM58 [SIGNOR; PMID 34199813]
UBA52+UBE2M complex activates TRIM58 [SIGNOR; PMID 34199813]
UBA52+UBE2N complex activates TRIM58 [SIGNOR; PMID 34199813]
UBA52+UBE2NL complex activates TRIM58 [SIGNOR; PMID 34199813]
UBA52+UBE2Q1 complex activates TRIM58 [SIGNOR; PMID 34199813]
UBA52+UBE2Q2 complex activates TRIM58 [SIGNOR; PMID 34199813]
UBA52+UBE2R2 complex activates TRIM58 [SIGNOR; PMID 34199813]
UBA52+UBE2S complex activates TRIM58 [SIGNOR; PMID 34199813]
UBA52+UBE2T complex activates TRIM58 [SIGNOR; PMID 34199813]
UBA52+UBE2U complex activates TRIM58 [SIGNOR; PMID 34199813]
UBA52+UBE2V1 complex activates TRIM58 [SIGNOR; PMID 34199813]
UBA52+UBE2V2 complex activates TRIM58 [SIGNOR; PMID 34199813]
UBA52+UBE2W complex activates TRIM58 [SIGNOR; PMID 34199813]
UBA52+UBE2Z complex activates TRIM58 [SIGNOR; PMID 34199813]
UBB+UBE2A complex activates TRIM58 [SIGNOR; PMID 34199813]
UBB+UBE2B complex activates TRIM58 [SIGNOR; PMID 34199813]
UBB+UBE2C complex activates TRIM58 [SIGNOR; PMID 34199813]
UBB+UBE2D1 complex activates TRIM58 [SIGNOR; PMID 34199813]
UBB+UBE2D2 complex activates TRIM58 [SIGNOR; PMID 34199813]
UBB+UBE2D3 complex activates TRIM58 [SIGNOR; PMID 34199813]
UBB+UBE2D4 complex activates TRIM58 [SIGNOR; PMID 34199813]
UBB+UBE2E1 complex activates TRIM58 [SIGNOR; PMID 34199813]
UBB+UBE2E2 complex activates TRIM58 [SIGNOR; PMID 34199813]
UBB+UBE2E3 complex activates TRIM58 [SIGNOR; PMID 34199813]
UBB+UBE2G1 complex activates TRIM58 [SIGNOR; PMID 34199813]
UBB+UBE2G2 complex activates TRIM58 [SIGNOR; PMID 34199813]
UBB+UBE2H complex activates TRIM58 [SIGNOR; PMID 34199813]
UBB+UBE2I complex activates TRIM58 [SIGNOR; PMID 34199813]
UBB+UBE2J1 complex activates TRIM58 [SIGNOR; PMID 34199813]
UBB+UBE2J2 complex activates TRIM58 [SIGNOR; PMID 34199813]
UBB+UBE2K complex activates TRIM58 [SIGNOR; PMID 34199813]
UBB+UBE2L3 complex activates TRIM58 [SIGNOR; PMID 34199813]
UBB+UBE2L5 complex activates TRIM58 [SIGNOR; PMID 34199813]
UBB+UBE2L6 complex activates TRIM58 [SIGNOR; PMID 34199813]
UBB+UBE2M complex activates TRIM58 [SIGNOR; PMID 34199813]
UBB+UBE2N complex activates TRIM58 [SIGNOR; PMID 34199813]
UBB+UBE2NL complex activates TRIM58 [SIGNOR; PMID 34199813]
UBB+UBE2Q1 complex activates TRIM58 [SIGNOR; PMID 34199813]
UBB+UBE2Q2 complex activates TRIM58 [SIGNOR; PMID 34199813]
UBB+UBE2R2 complex activates TRIM58 [SIGNOR; PMID 34199813]
UBB+UBE2S complex activates TRIM58 [SIGNOR; PMID 34199813]
UBB+UBE2T complex activates TRIM58 [SIGNOR; PMID 34199813]
UBB+UBE2U complex activates TRIM58 [SIGNOR; PMID 34199813]
UBB+UBE2V1 complex activates TRIM58 [SIGNOR; PMID 34199813]
UBB+UBE2V2 complex activates TRIM58 [SIGNOR; PMID 34199813]
UBB+UBE2W complex activates TRIM58 [SIGNOR; PMID 34199813]
UBB+UBE2Z complex activates TRIM58 [SIGNOR; PMID 34199813]
UBC+UBE2A complex activates TRIM58 [SIGNOR; PMID 34199813]
UBC+UBE2B complex activates TRIM58 [SIGNOR; PMID 34199813]
UBC+UBE2C complex activates TRIM58 [SIGNOR; PMID 34199813]
UBC+UBE2D1 complex activates TRIM58 [SIGNOR; PMID 34199813]
UBC+UBE2D2 complex activates TRIM58 [SIGNOR; PMID 34199813]
UBC+UBE2D3 complex activates TRIM58 [SIGNOR; PMID 34199813]
UBC+UBE2D4 complex activates TRIM58 [SIGNOR; PMID 34199813]
UBC+UBE2E1 complex activates TRIM58 [SIGNOR; PMID 34199813]
UBC+UBE2E2 complex activates TRIM58 [SIGNOR; PMID 34199813]
UBC+UBE2E3 complex activates TRIM58 [SIGNOR; PMID 34199813]
UBC+UBE2G1 complex activates TRIM58 [SIGNOR; PMID 34199813]
UBC+UBE2G2 complex activates TRIM58 [SIGNOR; PMID 34199813]
UBC+UBE2H complex activates TRIM58 [SIGNOR; PMID 34199813]
UBC+UBE2I complex activates TRIM58 [SIGNOR; PMID 34199813]
UBC+UBE2J1 complex activates TRIM58 [SIGNOR; PMID 34199813]
UBC+UBE2J2 complex activates TRIM58 [SIGNOR; PMID 34199813]
UBC+UBE2K complex activates TRIM58 [SIGNOR; PMID 34199813]
UBC+UBE2L3 complex activates TRIM58 [SIGNOR; PMID 34199813]
UBC+UBE2L5 complex activates TRIM58 [SIGNOR; PMID 34199813]
UBC+UBE2L6 complex activates TRIM58 [SIGNOR; PMID 34199813]
UBC+UBE2M complex activates TRIM58 [SIGNOR; PMID 34199813]
UBC+UBE2N complex activates TRIM58 [SIGNOR; PMID 34199813]
UBC+UBE2NL complex activates TRIM58 [SIGNOR; PMID 34199813]
UBC+UBE2Q1 complex activates TRIM58 [SIGNOR; PMID 34199813]
UBC+UBE2Q2 complex activates TRIM58 [SIGNOR; PMID 34199813]
UBC+UBE2R2 complex activates TRIM58 [SIGNOR; PMID 34199813]
UBC+UBE2S complex activates TRIM58 [SIGNOR; PMID 34199813]
UBC+UBE2T complex activates TRIM58 [SIGNOR; PMID 34199813]
UBC+UBE2U complex activates TRIM58 [SIGNOR; PMID 34199813]
UBC+UBE2V1 complex activates TRIM58 [SIGNOR; PMID 34199813]
UBC+UBE2V2 complex activates TRIM58 [SIGNOR; PMID 34199813]
UBC+UBE2W complex activates TRIM58 [SIGNOR; PMID 34199813]
UBC+UBE2Z complex activates TRIM58 [SIGNOR; PMID 34199813]
E2F4 (Transcription factor E2F4) regulates transcription of TRIM58 [HTRIdb; PMID 17531812]

Intercellular roles and location: intracellular